MNXR108417: ATP:macrolide 2'-O-phosphotransferase

Reaction: oleandomycin + ATP = H(+) + ADP + oleandomycin 2'-O-phosphate
Mass and charge balanced.
Compounds:
- oleandomycin (MNXM1103066; chebi:57933), C35H62NO12, charge 1, SMILES CO[C@H]1C[C@H](O[C@H]2[C@H](C)[C@@H](O[C@@H]3O[C@H](C)C[C@H]([NH+](C)C)[C@H]3O)[C@@H](C)C[C@@]3(CO3)C(=O)[C@H](C)[C@@H](O)[C@@H](C)[C@@H](C)OC(=O)[C@@H]2C)O[C@@H](C)[C@@H]1O
- ATP (MNXM3; chebi:30616), C10H12N5O13P3, charge -4, SMILES NC1=NC=NC2=C1N=CN2[C@@H]1O[C@H](COP(=O)([O-])OP(=O)([O-])OP(=O)([O-])[O-])[C@@H](O)[C@H]1O
- H(+) (MNXM1; mnx:PROTON), H, charge 1, SMILES [H+]
- ADP (MNXM40333; chebi:456216), C10H12N5O10P2, charge -3, SMILES NC1=NC=NC2=C1N=CN2[C@@H]1O[C@H](COP(=O)([O-])OP(=O)([O-])[O-])[C@@H](O)[C@H]1O
- oleandomycin 2'-O-phosphate (MNXM4756; chebi:57607), C35H61NO15P, charge -1, SMILES CO[C@H]1C[C@H](O[C@H]2[C@H](C)[C@@H](O[C@@H]3O[C@H](C)C[C@H]([NH+](C)C)[C@H]3OP(=O)([O-])[O-])[C@@H](C)C[C@@]3(CO3)C(=O)[C@H](C)[C@@H](O)[C@@H](C)[C@@H](C)OC(=O)[C@@H]2C)O[C@@H](C)[C@@H]1O
EC numbers: 2.7.1.136 (macrolide 2'-kinase)

The same reaction in each source database:
- KEGG R03780 (ATP:macrolide 2'-O-phosphotransferase): ATP + Oleandomycin <=> ADP + Oleandomycin 2'-O-phosphate
- MetaCyc MACROLIDE-2-KINASE-RXN: oleandomycin + ATP = H+ + oleandomycin 2'-O-phosphate + ADP
- Rhea 18333: oleandomycin + ATP = oleandomycin 2'-O-phosphate + ADP + H(+)
- ModelSEED rxn02682 (ATP:macrolide 2'-O-phosphotransferase; R03780; macrolide 2'-kinase): ATP + Romicil = ADP + H+ + Oleandomycin 2'-O-phosphate
